Pathway: L-valine biosynthesis
Organism: Pasteurella multocida (strain Pm70)

Class: Amino-acid biosynthesis

Sub-pathway: L-valine from pyruvate
Step 2 of 4: Ketol-acid reductoisomerase (NADP(+)), gene ilvC (PM1284), UniProt Q9CLF1, EC 1.1.1.86
  (2R)-2,3-dihydroxy-3-methylbutanoate + NADP(+) = (2S)-2-acetolactate + NADPH + H(+) [RHEA:22068]
  (2R,3R)-2,3-dihydroxy-3-methylpentanoate + NADP(+) = (S)-2-ethyl-2-hydroxy-3-oxobutanoate + NADPH + H(+) [RHEA:13493]
  Cofactors: Mg(2+)
  Evidence for the pathway: by sequence model
Step 3 of 4: Dihydroxy-acid dehydratase, gene ilvD (PM1625), UniProt P57957, EC 4.2.1.9
  (2R)-2,3-dihydroxy-3-methylbutanoate => 3-methyl-2-oxobutanoate + H2O [RHEA:24809]
  (2R,3R)-2,3-dihydroxy-3-methylpentanoate => (S)-3-methyl-2-oxopentanoate + H2O [RHEA:27694]
  Cofactors: [2Fe-2S] cluster, Mg(2+)
  Function: Functions in the biosynthesis of branched-chain amino acids. Catalyzes the dehydration of (2R,3R)-2,3-dihydroxy-3-methylpentanoate (2,3-dihydroxy-3-methylvalerate) into 2-oxo-3-methylpentanoate (2-oxo-3-methylvalerate) and of (2R)-2,3-dihydroxy-3-methylbutanoate (2,3-dihydroxyisovalerate) into 2-oxo-3-methylbutanoate (2-oxoisovalerate), the penultimate precursor to L-isoleucine and L-valine, respectively.
  Evidence for the pathway: by sequence model
